Reaction class: C1c-C2c:*-*:C1a+C1a+C1z-C1a+C1a+C2b; C1z-C2b:C1y+O2x-*+*:C1b+C1c-C1b+C2c
KEGG reaction class RC01594 (atom-type changes at the reaction centre, the different atoms and the matched atoms)

[Substrate-product pairs]
* Desmosterol / (24R,24(1)R)-Fucosterol epoxide

[Reactions]
* (24R,24(1)R)-Fucosterol epoxide <=> Desmosterol + Acetaldehyde (R03723)
